Complex: KCNQ2-KCNQ3 complex
Species: Homo sapiens
Database: CORUM
Synonyms: Kv7.2-Kv3.3 complex
Functions: voltage-gated potassium channel activity; voltage-gated potassium channel complex; potassium ion transmembrane transport
Drugs: Amifampridine blocks activity of KCNQ2-KCNQ3 complex in rats. (PMID:27965589) Retigabine activates KCNQ2-KCNQ3 complex in CHO cells (PMID:31815462).
Cell line: brain
Purification: coimmunoprecipitation
Reference: PMID 10781098

Subunits (2):
- KCNQ2 (potassium voltage-gated channel subfamily Q member 2): Potassium voltage-gated channel subfamily KQT member 2
- KCNQ3 (potassium voltage-gated channel subfamily Q member 3): Potassium voltage-gated channel subfamily KQT member 3
